desferrioxamine E biosynthesis

Source: MetaCyc pathway diagram

Identifier: PWY-6375

Processes:
1. H+ + lys => cadaverine + CO2
   catalysed by: L-lysine decarboxylase; DesA; LdcC (needs or is activated by PLP) (inhibited by putrescine, ppGpp, spermidine, pppGpp); CadA (needs or is activated by PLP) (inhibited by 6-aminohexanoate, ppGpp); BibA; lysine decarboxylase [chloroplast] (needs or is activated by Fe2+ [chloroplast], PLP [chloroplast]); Ldc (inhibited by DL -α-difluoromethyllysine, difluoromethylornithine)
2. cadaverine + A(H2) + O2 => H+ + A + H2O + N-hydroxycadaverine
   catalysed by: DesB; BibB
3. succinyl-CoA + N-hydroxycadaverine => N-hydroxy-N-succinylcadaverine + coenzyme A
   catalysed by: DesC; BibC
4. ATP + 3 N-hydroxy-N-succinylcadaverine => AMP + H2O + desferrioxamine G1 + H+ + diphosphate
   catalysed by: DesD
5. ATP + desferrioxamine G1 => H+ + desferrioxamine E + AMP + diphosphate
   catalysed by: DesD
